Pathway figure: Pathway analysis highlights APP is a central hub interacting with nearly 40% of candidate molecules in EGS
Paper: Proteomic Profiling of Cranial (Superior) Cervical Ganglia Reveals Beta-Amyloid and Ubiquitin Proteasome System Perturbations in an Equine Multiple System Neuropathy. Bruce C. McGorum, et al. Mol Cell Proteomics. 2015 Nov;14(11):3072-3086. PMC4638047, Fig. 7
Automatic matches of the figure's words to Homo sapiens gene names (unchecked): MYH14, NENF, MBP, CLSTN1, AGRN, GNAI2, SNAP25, STXBP1, PFDN2, ATP6V0A1, PFDN6, PARVA, ENSA, FKBP8, FKBP5

Caption: Pathway analysis highlights APP is a central hub interacting with nearly 40% of candidate molecules in EGS. This interaction network (comprising aspects of cell–cell signaling and interaction, nervous system development, and small molecule biochemistry) involves 38% of IPA viable candidates with modified expression in EGS. Proteins within this network identified as being modified in EGS CCG are indicated using adjacent circles (red, up-regulated in EGS; green, down-regulated in EGS; clear, absent from our dataset but integral to the network). Solid connecting lines indicate a direct interaction, and dashed connecting lines indicate an indirect interaction. Blue connecting lines represent the highlighted interactions of APP. All suggested indirect interactions were confirmed manually using Ingenuity Pathways Analysis software to identify published evidence indicating an interaction between the two proteins.
